Role of gut microbiota in the development of insulin resistance and the mechanism underlying polycystic ovary syndrome: a review
Role of gut microbiota in the development of insulin resistance and the mechanism underlying polycystic ovary syndrome: a review. Fang-fang He, et al. J Ovarian Res. 2020;13:73. PMC7301991, F2

①Gut microbiota can cause IR by affecting lipopolysaccharide (LPS) and its receptor CD14(LPS-CD14; ②SCFAs protect intestinal barrier integrity and act on beta cells to promote insulin secretion, thus improving metabolism; ③Bile acids (BAs) are signaling molecules that regulate glucose metabolism and promote insulin sensitivity; ④The metabolic disorder of amino acids might aggravate IR by changing glucose metabolism or inducing inflammation;⑤A vicious cycle between hyperandrogenemia and IR in PCOS, thus promoting the occurrence and development of PCOS; ⑥Gut microbiota and its metabolites cause insulin resistance and hyperinsulinemia by stimulating the secretion of gut-brain peptides and regulating inflammation pathway activation. LPS: lipopolysaccharide; SCFA: short-chain fatty acid; BCAA: branch-chain amino acid; BA: Bile acids

Possible Homo sapiens genes, matched automatically to the figure's text: CCK, PYY, IRF6, ARID4B
